Summary of the oncogenic pathways genetically disrupted in the UM-SCC oral cavity cell line panel
The Genomic Landscape of UM-SCC Oral Cavity Squamous Cell Carcinoma Cell Lines. Megan L Ludwig, et al. Oral Oncol. 2018 Dec;87:144-151. PMC6349383, F3

Alterations (mutations and copy number alterations) in common oncogenic pathways in the UM-SCC oral cavity cell lines were broken down by pathway classification, e.g. Cell Cycle pathway, Receptor Tyrosine Kinases, etc. as in the HNSCC TCGA project. Color shades indicate the frequency of alterations to each pathway, as either potential activating or inactivating alterations.

Possible Homo sapiens genes, matched automatically to the figure's text: EGFR, ERBB2, FGFR1, FGFR3, IGF1R, NOTCH1, LTBR, KEAP1, PTEN, CASP8, TP63, NFE2L2, MYC, CTNNB1, CCND1, CDKN2A, CDK6, RB1, E2F1, FAT1, TP53
